MNXR160272: Phosphatidate phosphatase (14:0/22:6(4Z,7Z,10Z,13Z,16Z,19Z))

Reaction: 1,2-Diacyl-sn-glycerol(14:0/22:6(4Z,7Z,10Z,13Z,16Z,19Z)) (MNXM1091509) + phosphate (MNXM9) = 1-tetradecanoyl-2-4,7,10,13,16,19-docosahexaenoyl-sn-glycerol-3-phosphate (MNXM1093523) + H2O (WATER)
Not balanced or not checked.
Compounds:
- 1,2-Diacyl-sn-glycerol(14:0/22:6(4Z,7Z,10Z,13Z,16Z,19Z)) (MNXM1091509; biggM:12dgr140226n3)
- phosphate (MNXM9; chebi:43474), HO4P, charge -2, SMILES [H]OP(=O)([O-])[O-]
- 1-tetradecanoyl-2-4,7,10,13,16,19-docosahexaenoyl-sn-glycerol-3-phosphate (MNXM1093523; biggM:pa140226n3)
- H2O (WATER; mnx:WATER), H2O, charge 0, SMILES [H]O[H]

The same reaction in each source database:
- BiGG PAPA_MYRS_DHA_c (Phosphatidate phosphatase (14:0/22:6(4Z,7Z,10Z,13Z,16Z,19Z))): Phosphate + 1,2-Diacyl-sn-glycerol(14:0/22:6(4Z,7Z,10Z,13Z,16Z,19Z)) = H2O H2O + 1-tetradecanoyl-2-4,7,10,13,16,19-docosahexaenoyl-sn-glycerol-3-phosphate
